Text mining of the figure suggests these Homo sapiens genes: APC, CDC20, CPOX, RPL18, RPL13, COG1, NAB1, TJAP1, TPR, SPRED2, NUP210, RPL13A, CREB1, PAQR9, PRICKLE4, DAD1, VAT1, RPL11, NUP58, POM121

Caption: Top ranking gene network by P‐value from the gene list uploaded from SSRI versus control group analysis. The pathway is centered on the CREB1 gene hub with all uploaded genes interacting directly with it except one gene that is one interaction away. As with the NRI pathway, there is a strong association with inflammatory processes. Although there is minimal overlap between the genes uncovered across the two analysis both drugs seem to affect the same networks but through different mechanisms. The Frizzled gene, a GWAS hit for schizophrenia, was among the uploaded genes and also shows a direct interaction with Creb1. [Color figure can be viewed at wileyonlinelibrary.com].
Paper: Highly polygenic architecture of antidepressant treatment response: Comparative analysis of SSRI and NRI treatment in an animal model of depression. Karim Malki, et al. Am J Med Genet B Neuropsychiatr Genet. 2017 Apr;174(3):235-250. PMC5434854, F4
Pathway figure: Top ranking gene network by P‐value from the gene list uploaded from SSRI versus control group analysis
